OR51D1: pathway-derived functional interactions
Reactome functional interaction network. Organism: Homo sapiens.

- OR51D1 is functionally linked, without direction, to [same complex, shared input] GNAL, GNB1, GNG13.